# N-Hydroxy-2-acetamidofluorene
KEGG compound C03954

Properties
- Formula: C15H13NO2
- Exact mass: 239.0946
- Mol weight: 239.27

Reactions
- 2-Acetamidofluorene + NAD+ + H2O <=> N-Hydroxy-2-acetamidofluorene + NADH + H+ (R04046, EC 1.7.1.12)
- 2-Acetamidofluorene + NADP+ + H2O <=> N-Hydroxy-2-acetamidofluorene + NADPH + H+ (R04047, EC 1.7.1.12)

Cross-references
- PubChem: 6675
- ChEBI: 17931
- NIKKAJI: J1.912G
